Pathway figure: The “inhibitory” pathway of WNK4
Paper: Exploring the intricate regulatory network controlling the thiazide-sensitive NaCl cotransporter (NCC). Henrik Dimke. Pflugers Arch. 2011 Dec;462(6):767-777. PMC3215886, F2
Possible Homo sapiens genes, matched automatically to the figure's text: WNK4, WNK1, WNK3

Caption: The “inhibitory” pathway of WNK4. a WNK4 diverts NCC to the lysosomal compartment during forward trafficking of the cotransporter to the plasma membrane. WNK3 interacts with WNK4, potentially preventing the WNK4-induced shuttling of NCC to the lysosome. WNK1 also inhibits WNK4 by interacting with the protein. In addition, WNK1-KS acts by inhibiting WNK1, thereby releasing WNK1’s inhibition on WNK4, thus increasing the inhibitory effect of WNK4 upon NCC. b Potential mechanism by which loss-of-function mutations in WNK4 leads to PHAII. Loss-of-function mutations in WNK4 reduce the ability of the kinase to shuttle NCC to the lysosomes during forward trafficking, thereby increasing the abundance of the cotransporter in the apical plasma membrane. c An increase in the WNK1 protein occurs due to intronic deletion in its gene. Increased expression of WNK1 in this “inhibitory” pathway would lead to a marked inhibition of WNK4, thus increasing NCC membrane abundance and thereby causing PHAII
